PP2CA_R1A_R2A
Type: complex
Organism: Homo sapiens
Identifier: SIGNOR-C132
Members: PPP2R1A, PPP2R2A, PPP2CA

Targets:
- PP2CA_R1A_R2A (complex) up-regulates the activity of PPME1 by dephosphorylation at Ser15. PMID 24841198
- PP2CA_R1A_R2A (complex) up-regulates the activity of RAF1 by dephosphorylation at Ser259. PMID 16239230
- PP2CA_R1A_R2A (complex) down-regulates the activity of AKT (protein family) by dephosphorylation. PMID 18042541
- PP2CA_R1A_R2A (complex) down-regulates the activity of AKT1 by dephosphorylation at Thr308. PMID 18042541
- PP2CA_R1A_R2A (complex) down-regulates the activity of DCK by dephosphorylation at Ser74. PMID 24462681
- PP2CA_R1A_R2A (complex) down-regulates the activity of MASTL by dephosphorylation at Thr194. PMID 24391510
- PP2CA_R1A_R2A (complex) down-regulates the activity of DOCK6 by phosphorylation at Ser1194. PMID 23462102